Ortholog: FK506-binding protein-like
KEGG ortholog K20097
Symbol: FKBPL

## Functional classification
* KEGG Orthology (KO) > Brite Hierarchies > Protein families: genetic information processing > Chaperones and folding catalysts
* Chaperones and folding catalysts > Protein folding catalysts > Peptidyl prolyl isomerase > FKBP

## Genes in model organisms
* Homo sapiens (human): FKBPL
* Mus musculus (house mouse): Fkbpl
* Rattus norvegicus (rat): Fkbpl
* Danio rerio (zebrafish): fkbpl

## Cross-references
* GO: 0005528

## References
* Jascur T et al. Regulation of p21(WAF1/CIP1) stability by WISp39, a Hsp90 binding TPR protein. Mol Cell 17:237-49 (2005) doi:10.1016/j.molcel.2004.11.049
